Pathway: 7,8-dihydroneopterin triphosphate biosynthesis
Organism: Bacillus cereus (strain ATCC 14579 / DSM 31 / CCUG 7414 / JCM 2152 / NBRC 15305 / NCIMB 9373 / NCTC 2599 / NRRL B-3711)

Class: Cofactor biosynthesis

Sub-pathway: 7,8-dihydroneopterin triphosphate from GTP
Step 1 of 1: GTP cyclohydrolase 1, gene folE (BC_1511), UniProt Q81FQ8, EC 3.5.4.16
  GTP + H2O = 7,8-dihydroneopterin 3'-triphosphate + formate + H(+) [RHEA:17473]
  Evidence for the pathway: by sequence model
